Target: hsa-miR-889-3p
Organism: Homo sapiens
Identifier: MIMAT0004921

Regulation collected from pathway and interaction resources:
- GATA1 (Erythroid transcription factor) induces transcription of hsa-miR-889-3p [TransmiR; PMID 23420868]
- HNF4A (Hepatocyte nuclear factor 4-alpha) induces transcription of hsa-miR-889-3p [TransmiR; PMID 23775631]